Reaction: NAD+ + H2O + Glycolaldehyde <-> NADH + H+ + Glycolate (SABIO-RK)

Bos taurus: aldehyde dehydrogenase (NAD+) (EC 1.2.1.3). Source: Bovine lens aldehyde dehydrogenase. Kinetics and mechanism (PMID 6651766).
  - H2O + NAD+ + Glycolaldehyde => Glycolate + NADH + H+; tissue lens; rate law Michaelis-Menten; concentration(Glycolaldehyde) 0 to 0.01 M, kcat/Km(Glycolaldehyde) 1740 M^-1 s^-1, Vmax 1.05e-05 mol s^-1 g^-1, Km(Glycolaldehyde) 0.00069 M, kcat 1.2 s^-1
Equus caballus: aldehyde dehydrogenase (NAD+) (EC 1.2.1.3), ALDH2 (P12762). Source: Horse liver aldehyde dehydrogenase. Purification and characterization of two isozymes (PMID 1244351).
  - H2O + NAD+ + Glycolaldehyde => H+ + Glycolate + NADH; tissue liver; rate law Michaelis-Menten; recombinant; pH 7, 25 °C; Vmax 1.95e-06 mol s^-1 g^-1, concentration(NAD+) 0.001 M, Km(Glycolaldehyde) 0.00013 M, concentration(Glycolaldehyde) 0.001 M
  - Glycolaldehyde + H2O + NAD+ => NADH + H+ + Glycolate; tissue liver; rate law Michaelis-Menten; recombinant; pH 7, 25 °C; Vmax 1.867e-05 mol s^-1 g^-1, concentration(NAD+) 0.001 M, Km(Glycolaldehyde) 5e-05 M, concentration(Glycolaldehyde) 0.001 M
Escherichia coli: aminobutyraldehyde dehydrogenase (EC 1.2.1.19), patD (P77674). Source: Crystal structure and kinetics identify Escherichia coli YdcW gene product as a medium-chain aldehyde dehydrogenase (PMID 15381418).
  - H2O + Glycolaldehyde + NAD+ => H+ + NADH + Glycolate; recombinant; pH 7.7, 22 °C; Vmax 0.15 ± 0.02 s^-1, Km(Glycolaldehyde) 0.0043 ± 0.0016 M, concentration(Glycolaldehyde) 0 to 0.1 M, Vmax/Km(Glycolaldehyde) 33.33 M^-1 s^-1, concentration(unknown compound) 5e-07 to 1e-06 M, concentration(NAD+) 0.0005 M
Escherichia coli: glycolaldehyde dehydrogenase (EC 1.2.1.21), aldA (P25553). Source: Involvement of lactaldehyde dehydrogenase in several metabolic pathways of Escherichia coli K12 (PMID 3308886).
  - H2O + NAD+ + Glycolaldehyde => Glycolate + H+ + NADH; rate law Michaelis-Menten; pH 9.5, 25 °C; Vmax/Km(Glycolaldehyde) 0.8333 l g^-1 s^-1, Km(Glycolaldehyde) 0.00038 M, concentration(Glycolaldehyde) 5e-05 to 0.001 M, concentration(NAD+) 0.0025 M, Vmax 0.0003167 mol s^-1 g^-1
  - H2O + NAD+ + Glycolaldehyde => Glycolate + H+ + NADH; rate law Michaelis-Menten; pH 9.5, 25 °C; Km(NAD+) 0.00028 M, concentration(Glycolaldehyde) 0.001 M, Vmax 0.0003167 mol s^-1 g^-1, concentration(NAD+) 5e-05 to 0.0005 M
  - NAD+ + Glycolaldehyde + H2O => NADH + H+ + Glycolate; inhibited by p-Hydroxymercuribenzoate; IC50(p-Hydroxymercuribenzoate) 0.0015 M, concentration(Glycolaldehyde) 0.001 M, concentration(NAD+) 0.0025 M
  - H2O + Glycolaldehyde + NAD+ => Glycolate + H+ + NADH; inhibited by Mn2+; concentration(Glycolaldehyde) 0.001 M, IC50(Mn2+) 0.01 M, concentration(NAD+) 0.0025 M
  - Glycolaldehyde + NAD+ + H2O => NADH + H+ + Glycolate; inhibited by Ca2+; concentration(NAD+) 0.0025 M, concentration(Glycolaldehyde) 0.001 M, IC50(Ca2+) 0.005 M
  - Glycolaldehyde + H2O + NAD+ => Glycolate + H+ + NADH; inhibited by Cu2+; IC50(Cu2+) 0.0004 M, concentration(Glycolaldehyde) 0.001 M, concentration(NAD+) 0.0025 M
  - Glycolaldehyde + NAD+ + H2O => Glycolate + NADH + H+; inhibited by Zn2+; IC50(Zn2+) 0.00025 M, concentration(Glycolaldehyde) 0.001 M, concentration(NAD+) 0.0025 M
Homo sapiens: aldehyde dehydrogenase (NAD+) (EC 1.2.1.3).
  - Glycolaldehyde + H2O + NAD+ => Glycolate + H+ + NADH; rate law Michaelis-Menten; pH 7, 25 °C; concentration(NAD+) 0.0015 M, Vmax 1.667e-05 mol s^-1 g^-1, Km(Glycolaldehyde) 5e-05 M, concentration(Glycolaldehyde) 1.2e-05 to 0.00025 M
  - NAD+ + H2O + Glycolaldehyde => Glycolate + H+ + NADH; rate law Inhibition; pH 7; Ki(2-Bromo-1-phenylethanone) 2.1e-06 M, concentration(Glycolaldehyde) 1.2e-05 to 0.00025 M, kinact 0.068 s^-1, concentration(unknown compound) 2.3e-07 M, concentration(2-Bromo-1-phenylethanone) 1e-06 to 8.1e-06 M
  - NAD+ + H2O + Glycolaldehyde => Glycolate + H+ + NADH; rate law Inhibition; pH 7; Ki(2-Bromo-1-phenylethanone) 4.3e-06 M, concentration(NAD+) 0.001 M, concentration(2-Bromo-1-phenylethanone) 1e-06 to 8.1e-06 M, concentration(Glycolaldehyde) 1.2e-05 to 0.00025 M, kinact 0.084 s^-1, concentration(unknown compound) 2.3e-07 M
  - H2O + NAD+ + Glycolaldehyde => H+ + NADH + Glycolate; rate law Noncompetitive inhibition; pH 7, 25 °C; concentration(2-Chloro-1-phenyl-ethanone) 0 to 0.00015 M, Vmax 1.667e-05 mol s^-1 g^-1, Ki(2-Chloro-1-phenyl-ethanone) 2.5e-06 M, Ki(2-Chloro-1-phenyl-ethanone) 3.7e-06 M, Km(Glycolaldehyde) 5e-05 M, concentration(NAD+) 0.0015 M, concentration(Glycolaldehyde) 1.2e-05 to 0.00025 M
  - NAD+ + H2O + Glycolaldehyde => H+ + NADH + Glycolate; rate law Inhibition; pH 7; kinact 0.016 s^-1, concentration(2-Chloro-1-phenyl-ethanone) 1e-06 to 8.1e-06 M, concentration(unknown compound) 2.3e-07 M, Ki(2-Chloro-1-phenyl-ethanone) 3.8e-06 M, concentration(Glycolaldehyde) 1.2e-05 to 0.00025 M, concentration(NAD+) 0.001 M
Homo sapiens: aldehyde dehydrogenase (NAD+) (EC 1.2.1.3). Source: Purification and partial characterization of Aldehyde Dehydrogenase from human Erythrocytes (PMID 224930).
  - Glycolaldehyde + NAD+ + H2O => Glycolate + NADH; tissue erythrocyte; pH 7.4, 22 °C; concentration(NAD+) 0.001 M, Km(Glycolaldehyde) 0.00018 M, Vmax 1.62e-06 mol s^-1 g^-1
Homo sapiens: aldehyde dehydrogenase (NAD+) (EC 1.2.1.3). Source: Isolation and characterization of human liver aldehyde dehydrogenase (PMID 4387261).
  - H2O + NAD+ + Glycolaldehyde => NADH + Glycolate + H+; tissue liver; rate law Michaelis-Menten; pH 7.2, 25 °C; Vmax 7.5e-08 mol s^-1 g^-1, concentration(NAD+) 0.006 M, Km(Glycolaldehyde) 6.2e-06 M
  - Glycolaldehyde + NAD+ + H2O => NADH + H+ + Glycolate; tissue liver; rate law Michaelis-Menten; pH 7.2, 25 °C; Km(NAD+) 0.00059 M, Vmax 7.5e-08 mol s^-1 g^-1, concentration(Glycolaldehyde) 1 M
Homo sapiens: aldehyde dehydrogenase (NAD+) (EC 1.2.1.3), ALDH2 (P05091). Source: Mechanism of inhibition of aldehyde dehydrogenase by citral, a retinoid antagonist (PMID 10411631).
  - NAD+ + Glycolaldehyde + H2O => NADH + Glycolate + H+; tissue liver; inhibited by cis-Citral; rate law Noncompetitive inhibition; pH 7.4, 25 °C; concentration(NAD+) 0.0023 M, concentration(cis-Citral) 0 to 0.0001 M, Ki(cis-Citral) 3.8e-06 M, Ki(cis-Citral) 1e-06 M, concentration(unknown compound) 9.8e-09 to 1.17e-08 M, Km(Glycolaldehyde) 5e-05 M, concentration(Glycolaldehyde) 5e-05 to 0.0004 M, Vmax 3e-05 mol s^-1 g^-1
Homo sapiens: aldehyde dehydrogenase (NAD+) (EC 1.2.1.3), ALDH2 (P05091). Source: Human aldehyde dehydrogenase: kinetic identification of the isozyme for which biogenic aldehydes and acetaldehyde compete (PMID 3526948).
  - Glycolaldehyde + NAD+ + H2O => Glycolate + NADH + H+; tissue liver; rate law Michaelis-Menten; pH 7, 25 °C; Vmax 1.6e-05 mol s^-1 g^-1, Km(Glycolaldehyde) 5e-05 M, concentration(NAD+) 0.0005 M
Homo sapiens: aldehyde dehydrogenase (NAD+) (EC 1.2.1.3), ALDH2 (P05091). Source: Bromoacetophenone as an affinity reagent for human liver aldehyde dehydrogenase (PMID 3768340).
  - H2O + NAD+ + Glycolaldehyde => NADH + H+ + Glycolate; tissue liver; inhibited by Acetophenone; rate law Competitive inhibition; pH 7, 25 °C; Km(Glycolaldehyde) 5e-05 M, concentration(Glycolaldehyde) 1.2e-05 to 0.00025 M, Vmax 1.667e-05 mol s^-1 g^-1, concentration(NAD+) 0.0015 M, Ki(Acetophenone) 0.00011 M, concentration(Acetophenone) 0 to 0.00015 M
  - Glycolaldehyde + NAD+ + H2O => NADH + Glycolate + H+; tissue liver; inhibited by 2-Chloro-1-phenyl-ethanone; rate law Inhibition; pH 7; kinact 0.035 s^-1, concentration(2-Chloro-1-phenyl-ethanone) 2.3e-06 to 2.33e-05 M, concentration(unknown compound) 2.3e-07 M, concentration(Glycolaldehyde) 1.2e-05 to 0.00025 M, Ki(2-Chloro-1-phenyl-ethanone) 8.5e-06 M
Homo sapiens: aldehyde dehydrogenase (NAD+) (EC 1.2.1.3), ADH1A (P07327). Source: Human aldehyde dehydrogenase: kinetic identification of the isozyme for which biogenic aldehydes and acetaldehyde compete (PMID 3526948).
  - H2O + Glycolaldehyde + NAD+ => H+ + NADH + Glycolate; tissue liver; rate law Michaelis-Menten; pH 7, 25 °C; Km(Glycolaldehyde) 0.000325 M, concentration(NAD+) 0.0005 M, Vmax 3e-06 mol s^-1 g^-1
Homo sapiens: aldehyde dehydrogenase (NAD+) (EC 1.2.1.3), ALDH9A1 (P49189). Source: Mechanism of inhibition of aldehyde dehydrogenase by citral, a retinoid antagonist (PMID 10411631).
  - Glycolaldehyde + H2O + NAD+ => H+ + Glycolate + NADH; tissue liver; inhibited by Citral; rate law Noncompetitive inhibition; pH 7.4, 25 °C; Ki(Citral) 4.7e-08 M, concentration(Citral) 0 to 0.00058 M, Km(Glycolaldehyde) 0.00022 M, concentration(unknown compound) 3e-08 to 4e-08 M, Ki(Citral) 2e-08 M, concentration(Glycolaldehyde) 0.00012 to 0.0078 M, concentration(NAD+) 0.0005 M
Homo sapiens: aldehyde dehydrogenase (NAD+) (EC 1.2.1.3), ALDH9A1 (P49189). Source: Aldehyde dehydrogenase from adult human brain that dehydrogenates gamma-aminobutyraldehyde: purification, characterization, cloning and distribution (PMID 8645224).
  - NAD+ + Glycolaldehyde + H2O => NADH + Glycolate + H+; tissue brain; rate law Michaelis-Menten; pH 7.4, 25 °C; concentration(NAD+) 0.0005 M, Km(Glycolaldehyde) 0.0002 M
  - Glycolaldehyde + NAD+ + H2O => H+ + NADH + Glycolate; tissue liver; rate law Michaelis-Menten; pH 7.4, 25 °C; concentration(NAD+) 0.0005 M, Km(Glycolaldehyde) 0.00024 M
  - H2O + NAD+ + Glycolaldehyde => H+ + NADH + Glycolate; tissue brain; rate law Michaelis-Menten; pH 8, 37 °C; Km(Glycolaldehyde) 0.0002 M, concentration(NAD+) 0.0025 M
Rattus norvegicus: With NAD(+) or NADP(+) as acceptor (EC 1.2.1), Q7M053. Source: Purification and characterization of a rat brain aldehyde dehydrogenase able to metabolize gamma-aminobutyraldehyde to gamma-aminobutyric acid (PMID 2375753).
  - Glycolaldehyde + H2O + NAD+ => NADH + H+ + Glycolate; tissue brain; rate law Michaelis-Menten; recombinant; pH 8, 37 °C; Vmax/Km(Glycolaldehyde) 0.2167 l g^-1 s^-1, concentration(Glycolaldehyde) 5e-05 to 0.002 M, Vmax 8.75e-06 mol s^-1 g^-1, Km(Glycolaldehyde) 4e-05 M, concentration(NAD+) 0.0025 M
Rattus norvegicus: aldehyde dehydrogenase (NAD+) (EC 1.2.1.3), Aldh1a1 (P51647). Source: Involvement of serine 74 in the enzyme-coenzyme interaction of rat liver mitochondrial aldehyde dehydrogenase (PMID 8043582).
  - Glycolaldehyde + NAD+ + H2O => NADH + Glycolate + H+; tissue liver; rate law Michaelis-Menten; recombinant; pH 7.4, 25 °C; Vmax/Km(Glycolaldehyde) 0.7333 l g^-1 s^-1, Km(Glycolaldehyde) 3.8e-05 M, Vmax 2.817e-05 mol s^-1 g^-1
  - NAD+ + H2O + Glycolaldehyde => H+ + NADH + Glycolate; tissue liver; Vmax/Km(Glycolaldehyde) 0.003333 l g^-1 s^-1, Km(Glycolaldehyde) 7.7e-05 M, Vmax 3e-07 mol s^-1 g^-1
Saccharomyces cerevisiae: aldehyde dehydrogenase (NADP+) (EC 1.2.1.4).
  - H2O + Glycolaldehyde + NAD+ => NADH + Glycolate + H+; pH 8, 25 °C; Km(NAD+) 6.5e-05 M, concentration(Glycolaldehyde) 0.000108 to 0.00108 M, concentration(K+) 0.2 M, concentration(NAD+) 8.4e-06 to 3.27e-05 M, unknown 1.3e-08 M, Km(Glycolaldehyde) 0.00018 M
Saccharomyces cerevisiae: aldehyde dehydrogenase [NAD(P)+] (EC 1.2.1.5).
  - Glycolaldehyde + H2O + NAD+ => NADH + H+ + Glycolate; pH 8, 25 °C; concentration(K+) 0.2 M, concentration(NAD+) 0.001 M, concentration(Glycolaldehyde) 0 to 0.0001 M, Km(Glycolaldehyde) 0.0001 M
  - NAD+ + Glycolaldehyde + H2O => Glycolate + H+ + NADH; rate law Competitive inhibition; pH 8, 25 °C; Ki(Glyoxal) 9e-05 M, concentration(K+) 0.2 M, concentration(NAD+) 0.001 M
  - Glycolaldehyde + NAD+ + H2O => H+ + NADH + Glycolate; rate law Competitive inhibition; pH 8, 25 °C; concentration(NAD+) 0.001 M, Ki(Chloral hydrate) 3e-05 M, concentration(K+) 0.2 M
Streptomyces cattleya: fluoroacetaldehyde dehydrogenase (EC 1.2.1.69), SCAT_0945 (F8JX40). Source: Isolation of an aldehyde dehydrogenase involved in the oxidation of fluoroacetaldehyde to fluoroacetate in Streptomyces cattleya (PMID 11571203).
  - NAD+ + Glycolaldehyde + H2O => H+ + NADH + Glycolate; rate law Michaelis-Menten; pH 9, 25 °C; concentration(NAD+) 0.001 M, Vmax 3.433e-06 katal g^-1, concentration(Glycolaldehyde) 5e-05 to 0.001 M, Km(Glycolaldehyde) 0.00015 M